EC 3.4.21.62: Subtilisin (BRENDA) (part 2 of 11)
Reaction: Hydrolysis of proteins with broad specificity for peptide bonds, and a preference for a large uncharged residue in P1. Hydrolyses peptide amides
Molecular weight in Bacillus sp. (in: Bacteria): amino acid sequence of: subtilisin BPN' [Ottesen 1970, Nedkov 1985]; 27290 Da (subtilisin Novo, determination from amino acid composition) [Ottesen 1970]; 27530 Da (Bacillus sp., subtilisin BPN', determination from amino acid composition) [Ottesen 1970]; X-ray structure [Kraut 1971]; subtilisin Carlsberg [Markland 1971, Nedkov 1985]; subtilisin Novo [Markland 1971]; subtilisin amylosacchariticus [Markland 1971, Nedkov 1985]; amino acid composition of: subtilisin BPN' [Markland 1971]; 27000 Da (subtilisin BPN', sedimentation equilibrium measurement) [Markland 1971]; 27280 Da (subtilisin Carlsberg, amino acid sequence) [Markland 1971]; 27400 Da (subtilisin Carlsberg, sedimentation equilibrium measurement) [Markland 1971]; 27670 Da (Bacillus sp., subtilisin amylosacchariticus, amino acid sequence) [Markland 1971]; 28000 Da (Bacillus sp., subtilisin amylosacchariticus, sedimentation equilibrium measurement) [Markland 1971]; subtilisin DY [Nedkov 1985]; 27500 Da (subtilisin amylosacchariticus, sedimentation equilibrium measurement) [Markland 1972]; characterization of a folding intermediate [Eder 1993]; 27230 Da (subtilisin Sendai, amino acid sequence) [Yamagata 1995]; 28000 Da (x * 28000, Bacillus sp., SDS-PAGE) [Yamagata 1995]; 25000 Da (x * 25000, Bacillus sp., SDS-PAGE) [Durham 1993]; 36000 Da (SDS-PAGE) [Toogood 2000]; 29000 Da (strain DJ-4, SDS-PAGE) [Kim 2000]; 27800 Da (calculated from the sequence) [Smith 1999]; 29000 Da (x * 29000, mature enzyme) [Choi 2004]
pH optimum in Bacillus sp. (in: Bacteria): 7-8 (denatured hemoglobin, subtilisin Novo, subtilisin BPN') [Ottesen 1970]; 10-11 (casein, subtilisin Carlsberg) [Ottesen 1970]; 10 (succinyl-Leu-Leu-Val-Tyr 4-methylcoumarin 7-amide) [Yamagata 1995]; pI: greater than 9.5 [Durham 1993]; 10.7 (subtilisin Novo immobilized on porous glass with the aid of hexamethylene diisocyanate) [Trzmiel 1995]; 10 (strain DJ-4) [Kim 2000]; 8.5 [Doswald 1994]; 7-8 (broad) [Choi 2004]
pH range in Bacillus sp. (in: Bacteria): 4-11 (strain DJ-4) [Kim 2000]
Temperature optimum in Bacillus sp. (in: Bacteria): 50 °C (succinyl-Leu-Leu-Val-Tyr-4-methylcoumaryl 7-amide) [Yamagata 1995]; 60-65 °C (subtilisin Novo immobilized on porous glass with the aid of hexamethylene diisocyanate) [Trzmiel 1995]; 40 °C (strain DJ-4) [Kim 2000]; 24 °C [Doswald 1994]
pH stability in Bacillus sp. (in: Bacteria): 1-2 (denaturation) [Ottesen 1970]; 4 (both active and denatured subtilisins are present simultaneously, rapid autolysis) [Ottesen 1970]; 11 (above, destabilization of enzyme structure) [Ottesen 1970]; subtilisin Novo immobilized on porous glass with the aid of hexamethylene diisocyanate is stable in a wider range of pH than the native enzyme [Trzmiel 1995]; 4 (recombinant enzyme, about 85% residual activity after 48 h at 4°C, native enzyme, 60% residual activity) [Choi 2004]; 3-11 (stable within this range) [Choi 2005]
Thermal stability in Bacillus sp. (in: Bacteria): 55 °C (rapid denaturation above) [Ottesen 1970]; 65 °C (pH 10.0, 10 min, stable up to) [Yamagata 1995]; 70 °C (pH 10.0, 10 min, complete loss of activity) [Yamagata 1995]; subtilisin Novo immobilized on porous glass with the aid of hexamethylene diisocyanate is stable in a wider range of temperature than the native enzyme [Trzmiel 1995]; 50 °C (strain DJ-4, 80% of the enzyme's activity remains after incubation for 1 h) [Kim 2000]; 70-105 °C (highly thermostable, heat-treating for 2 h at 70°C activates the protease, half-life at 85°C in presence of DTT is 34 min, in absence of DTT 317 min, at 105°C complete loss of activity is virtually instantaneous in absence of sorbitol, in presence of 90% sorbitol the half-life is 104 min) [Smith 1999]; 60 °C (recombinant enzyme, stable for 40 min, native enzyme, 30% loss of activity after 40 min) [Choi 2004]; 50 °C (30 min, stable) [Choi 2005]; 60 °C (30 min, 85% residual activity) [Choi 2005]; 70 °C (30 min, 20% residual activity) [Choi 2005]
Stability in Bacillus sp. (in: Bacteria): Relatively resistant to denaturation by guanidine solutions [Ottesen 1970]; Urea, 4 M, no effect [Ottesen 1970]
Crystal structure in Bacillus sp. (in: Bacteria): X-ray analysis [Kraut 1971, Betzel 1993]; crystallographic study [Lange 1994]; refined crystal structures of subtilisin Novo in complex with wild-type and two mutant eglins [Heinz 1991]; refined crystal structure of complex of subtilisin BPN' and Streptomyces subtilisin inhibitor at 1.8 A resolution [Takeuchi 1991]; crystal structure at 2.5 A [Neidhart 1988]; crystal structure of subtilisin E with PMSF inhibitor at 2 A resolution [Chu 1995]; crystal structure of subtilisin BPN' with Streptomyces subtilisin inhibitor at 2.6 A and 4.3 A [Mitsui 1979]; refined 1.2 A crystal structure of the complex formed between subtilisin Carlsberg and the inhibitor eglin c [Bode 1986, Bode 1987]; crystal structure of a subtilisin BPN' complex with N-benzoyl-L-Arg [Wright 1972]; structure at 2.5 A resolution [Schubert Wright 1969]; crystal structure determined by molecular replacement, crystals grown in hanging drops, monoclinic space group P2(1), with cell dimensions a : 44.1 A, b : 51.7 A, c : 52.8 A, coordinates and structure factor amplitudes in the ProteinDataBank codes 1DBI and R1DBISF [Smith 1999]
Cloning in Bacillus sp. (in: Bacteria): replacement of the Bacillus subtilis subtilisin structural gene with an in vitro-derived deletion mutant [Stahl 1984]; subtilisin E produced in Escherichia coli [Ohta 1990]; subtilisin Carlsberg from Bacillus licheniformis expressed in Bacillus subtilis [Svensson 1976]; AkP gene cloned and expressed in Escherichia coli PB5517 [Toogood 2000, Smith 1999]; expression of full-length enzyme and mature form, expression of mature form does not give enzymatic activity [Choi 2004]
Purification in Bacillus sp. (in: Bacteria): overview: isolation procedure [Ottesen 1970]; purification by single-step affinity chromatography of a crude enzyme preparation (Alcalase 2.0T) from Novo [Chandrasekaran 1985]; strain TA41 [Davail 1994]; recombinant enzyme [Toogood 2000, Smith 1999]; strain DJ-4 [Kim 2000]
Renaturation in Bacillus sp. (in: Bacteria): achievement of renaturation of subtilisin BPN' by a novel procedure using organic salts and a digestible mutant of Streptomyces subtilisin inhibitor [Matsubara 1994]
Application in Bacillus sp. (in: Bacteria): analysis (model for understanding the enormous rate enhancements affected by enzymes) [Bryan 2000]; synthesis (C221 subtilisin is catalytically wounded to the point that will barely hydrolyze peptide bonds but turn to be quite reactive with certain activated ester substrates, therefore a useful tool for catalyzing synthetic reactions) [Bryan 2000]; medicine (fibrinolytic activiy of strain DJ-4, develop the enzyme for its use as a thrombolytic agent) [Kim 2000]; synthesis (production of (R)-(2-methylpropyl)butanedioic acid 4-ethyl ester) [Doswald 1994]; detergent (formation of spherical dry granules with a diameter of 0.5 mm encapsulating active enzyme by emulsification of 2% alginate sol loaded with enzyme. Enzyme mass yields are about 50%, specific activity ranges from 60% to 100%, granules are appropriate for use in detergent application) [Liu 2005]; analysis (due to high pI-value of enzyme, it does not migrate in the electrophoretic field in the Laemmli buffer system. Fast and simple identification of enzyme by over-running electrophoretic technique with a miniscale culture supernatant) [Choi 2005]
Names used in Bacillus sp. (in: Bacteria): synonyms of subtilisin Carlsberg: subtilisin, subtilisin A, subtilopeptidase A, alcalase Novo, synonyms of subtilisin BPN': nagarse proteinase, Nagarse, BPN', subtilopeptidase C, synonyms of subtilisin Novo: bacterial proteinase Novo, subtilisin B, subtilopeptidase B [Ottesen 1970]; Subtilisin amylosacchariticus (from Bacillus subtilis var. amylosacchariticus) [Ottesen 1970, Markland 1972]; species variants include subtilisin BPN' (also subtilisin B, subtilopeptidase B, subtilopeptidase C, Nagarse, Nagarse proteinase, subtilisin Novo, bacterial proteinase Novo) and subtilisin Carlsberg (subtilisin A, subtilopeptidase A, alcalase Novo), similar enzymes are produced by various Bacillus subtilis strains and other Bacillus species [Markland 1971]; Subtilisin DY [Markland 1971, Peters 1989, Genov 1982, Ricchelli 1982]; the commercial enzyme subtilisin BPN' from Sigma: kinetic and physical properties indicate that the commercial enzyme is probably subtilisin Carlsberg isolated from Bacillus licheniformis, much work which has been performed on commercial subtilisin BPN' from 1975 up to 1985 must be revaluated [Russell 1986]; Ak.1 protease [Toogood 2000, Smith 1999]; thermostable subtilisin [Toogood 2000]; subtilisin DJ-4 (strain DJ-4) [Kim 2000]; subtilisin Carlsberg [Clinton 2011, Petrillo 2012]

Protein in Bacillus licheniformis: subtilisin Carlsberg [Hejgaard 1994]; subtilisin Carlsberg; NCIB 6816 [Jacobs 1985]; studied in [Mitsudo 2003, Schmitke 1998, Zacharis 1999, Doswald 1994, Ricks 1992, Watanabe 2004, Nakashima 2005, Hirata 2005, Wuerges 2005, Almog 2008, Shah 2007, Castillo 2008, Castillo 2006, Srimathi 2006, Fasoli 2006, Shaw 2007, Lanigan-Gerdes 2007, Nakashima 2006, Xie 2008, Anikina 2006, Fasoli 2009, Zhou 2010, Lu 2010, Pietrusewicz 2009, Bansal 2010]; studied in [Nieto 2009, Falcioni 2010, Boeriu 2010, Addae 2011, Rüdiger 1995, Abdizadeh 2015, Falus 2016, Kim 2017]; japanese strain DY [Eschenburg 1998]; subC (P00780) [Cianci 2010, Fuchita 2012, Despotovic 2013, Dorau 2018]
Substrates and products in Bacillus licheniformis: succinyl-AAPF-p-nitroanilide + H2O -> succinyl-AAPF + p-nitroaniline [Mitsudo 2003]; eglin-c + H2O -> ? (proteinase inhibitor, subtilisin DY hydrolyses the peptide bond between residues 45 and 46 in the reactive centre of eglin-c) [Eschenburg 1998]; peptidyl-4-nitroanilide + H2O -> ? [Eschenburg 1998]; succinyl-Ala2-Phe-4-methylcoumarin 7-amide + H2O -> ? [Eschenburg 1998]; (R,S)-2-benzyl-3-(tert-butylsulfonyl)propionic acid + H2O -> (R)-2-benzyl-3-(tert-butylsulfonyl)propionic ethyl ester + (S)-2-benzyl-3-(tert-butylsulfonyl)propionic acid + ethanol [Doswald 1994]; (R,S)-2-benzyl-3-[[1-methyl-1-((morpholin-4-yl)-carbonyl)ethyl]sulfonyl]propionic acid + H2O -> (S)-2-benzyl-3-[[1-methyl-1-((morpholin-4-yl)-carbonyl)ethyl]sulfonyl]propionic acid + (R)-2-benzyl-3-[[1-methyl-1-((morpholin-4-yl)-carbonyl)ethyl]sulfonyl]propionic acid-ethyl ester + ethanol [Doswald 1994]; L-phenylalanine-isopropylester + H2O -> L-phenylalanine + isopropanol [Ricks 1992]; benzyloxycarbonyl-L-Ala ethyl ester + butanol -> benzyloxycarbonyl-L-Ala butyl ester + ethanol (in isooctane, preferential use of L-enantiomer. Comparison with enantioselectivity in water and DMSO) [Watanabe 2004]; ethyl 2-(4-ethylphenoxy)propionate + butanol -> butyl 2-(4-ethylphenoxy)propanoate + propanol (in isooctane, preferential use of S-enantiomer. Comparison with enantioselectivity in water and DMSO) [Watanabe 2004]; methyl mandelate + butanol -> butyl mandelate + methanol (in isooctane, preferential use of S-enantiomer. Comparison with enantioselectivity in water and DMSO) [Watanabe 2004]; N-acetyl-L-phenylalanine ethyl ester -> ? [Shah 2007]; vinyl butyrate + H2O -> ? [Castillo 2008]; sec-phenethyl alcohol + vinyl butyrate -> ? [Castillo 2006, Fasoli 2006, Bansal 2010]; casein + H2O -> (not stated) [Srimathi 2006]; Ala-Ala-Phe 7-amido-4-methylcoumarin + H2O -> ? [Shaw 2007]; N-CBZ-Gly-Gly-Leu p-nitroanilide + H2O -> ? [Shaw 2007]; proCSF + H2O -> CSF [Lanigan-Gerdes 2007]; N-acetyl-L-phenylalanine ethyl ester + 1-butanol -> ? (transesterification catalyzed by poly(ethylene glycol)-modified subtilisin) [Nakashima 2006]; p-nitrophenyl butyrate + H2O -> p-nitrophenol (catalyzed by native subtilisin) [Nakashima 2006]; Glp-Ala-Ala-Leu-p-nitroanilide + H2O -> ? [Anikina 2006]; Z-Ala-Ala-Leu-OCH3 + H2O -> ? [Anikina 2006]; Z-Ala-Ala-Leu-OMe + Phe-p-nitroanilide -> Z-Ala-Ala-Leu-Phe-p-nitroanilide + methanol [Anikina 2006]; Z-Ala-Ala-Leu-p-nitroanilide + H2O -> ? [Anikina 2006]
Substrates and products in Bacillus licheniformis: Z-Thr-Ala-Thr-OCH3 + Asp-p-nitroanilide -> Z-Thr-Ala-Thr-Asp-p-nitroanilide + methanol [Anikina 2006]; silk fibroin + H2O -> ? [Zhou 2010]; Spirulina platensis powder + H2O -> ? [Lu 2010]; N-acetyl-Tyr ethyl ester + H2O -> N-acetyl-Tyr + ethanol [Cianci 2010]; succinyl-Ala-Ala-Pro-Phe-7-amido-4-methylcoumarin + H2O -> succinyl-Ala-Ala-Pro-Phe + 7-amino-4-methylcoumarin [Pietrusewicz 2009]; substrates bind in a less catalytically favorable conformation after the enzyme has been exposed to organic media for several hours [Bansal 2010]; N-trans-cinnamoyl imidazole + H2O -> (E)-cinnamate + imidazole [Bansal 2010]; N-acetyl-L-phenylalanine ethyl ester + H2O -> ? [Falcioni 2010]; Z-Ala-Phe-OMe + H2O -> Z-Ala-Phe-NH2 + methanol (enzymatic method for the synthesis of free terminal amides of peptides, by ammonolysis of peptide methyl esters using ammonium carbamate and subtilisin A from Bacillus licheniformis in polar organic solvents with low water content is developed. Enzyme is very stable and active in a mixture of t-BuOH and DMF 82.5:17.5 (v/v), containing 0.2% water. Optimum conditions for Z-Ala-Phe-NH2 synthesis are molar ratio ammonium carbamate to Z-Ala-Phe-OMe 10, in t-BuOH/DMF, 82.5:17.5 (v/v) containing 0.2% (v) water, at 30°C for 21 h with the maximum yield of 87%) [Boeriu 2010]; porcine brain tubulin + H2O -> peptides (MALDI-mass spectrum of the carboxy-terminal peptides released by subtilisin treatment. Polyglutamylated peptides from the beta subunit and from both the tyrosinated and detyrosinated forms of the alpha subunit are observed. The fragments removed by subtilisin are in the range of 1.6 kDa. Post-translational modifications can be directly identified in the mixture of peptides resulting from limited subtilisin treatment) [Rüdiger 1995]; N-succinyl-Ala-Ala-Pro-Leu-4-nitroanilide + H2O -> N-succinyl-Ala-Ala-Pro-Leu + 4-nitroaniline [Fuchita 2012]; N-succinyl-Ala-Ala-Pro-Phe-4-nitroanilide + H2O -> N-succinyl-Ala-Ala-Pro-Phe + 4-nitroaniline [Fuchita 2012, Despotovic 2013]; N-succinyl-Ala-Ala-Val-Ala-4-nitroanilide + H2O -> N-succinyl-Ala-Ala-Val-Ala + 4-nitroaniline [Fuchita 2012]; besides ester hydrolysis the enzyme also performs ester perhydrolysis reacting an ester and a hydroperpxide, residue Gl165 in the S1 binding pocket of the enzyme is involved. Perhydrolysis reaction analysis and kinetcis, overview [Despotovic 2013]; 2 rac-N-tert-butoxycarbonylphenylalanine ethyl thioester + 1-phenylmethanamine + tert-butanol -> N-benzyl-Nalpha-(tert-butoxycarbonyl)-L-phenylalaninamide + (R)-N-tert-butoxycarbonylphenylalanine ethyl thioester + ? (continuous-flow cascade reactor system for subtilisin A-catalyzed dynamic kinetic resolution (DKR). The continuous-mode DKR of the racemic thioester in a serial cascade system of six biocatalyst-filled columns at 50°C for KR and five grafted silica gel-filled columns at 150°C for racemization results in the formation of the (S)-benzylamide in 79% conversion, 8.17 g/l/h volumetric productivity and 98% enantiomeric excess. Method evaluation, overview) [Falus 2016]
Substrates and products in Bacillus licheniformis: 2 rac-1-(4-chlorophenyl)ethan-1-ol + vinyl butyrate -> (1S)-1-(4-chlorophenyl)ethyl butyrate + (1R)-1-(4-chlorophenyl)ethan-1-ol + ? [Dorau 2018]; 2 rac-1-(4-methoxyphenyl)ethan-1-ol + vinyl butyrate -> (1S)-1-(4-methoxyphenyl)ethyl butyrate + (1R)-1-(4-methoxyphenyl)ethan-1-ol + ? (substrate only of mutant G165L/M221F, not of the wild-type enzyme) [Dorau 2018]; 2 rac-1-(4-methylphenyl)ethan-1-ol + vinyl butyrate -> (1S)-1-(4-methylphenyl)ethyl butyrate + (1R)-1-(4-methylphenyl)ethan-1-ol + ? (substrate only of mutant G165L/M221F, not of the wild-type enzyme) [Dorau 2018]; 2 rac-1-phenylbutan-1-ol + vinyl butyrate -> (S)-1-phenylbutyl butyrate + (R)-1-phenylbutan-1-ol + ? (substrate only of mutant G165L/M221F, not of the wild-type enzyme) [Dorau 2018]; 2 rac-1-phenylethanol + vinyl butyrate -> (S)-1-phenylethyl butyrate + (R)-1-phenylethanol + ? [Dorau 2018]; 2 rac-1-phenylheptan-1-ol + vinyl butyrate -> (S)-1-phenylheptyl butyrate + (R)-1-phenylheptan-1-ol + ? (substrate only of mutant G165L/M221F, not of the wild-type enzyme) [Dorau 2018]; 2 rac-1-phenylpentan-1-ol + vinyl butyrate -> (S)-1-phenylpentyl butyrate + (R)-1-phenylpentan-1-ol + ? (substrate only of mutant G165L/M221F, not of the wild-type enzyme) [Dorau 2018]; 2 rac-1-phenylpropan-1-ol + vinyl butyrate -> (S)-1-phenylpropyl butyrate + (R)-1-phenylpropan-1-ol + ? (substrate only of mutant G165L/M221F, not of the wild-type enzyme) [Dorau 2018]; low catalytic activity of subtilisin Carlsberg (SC) for transacylation reactions with secondary alcohols in organic solvent, tetrahedral intermediates of the model reaction, enzyme with bound (S)-alpha-methylbenzyl butyrate or (R)-alpha-methylbenzyl butyrate, overview. The alkyl chain of the acyl donor, vinyl butyrate, is coordinated into the S1 binding pocket. The alkyl chain of the secondary alcohol is directed into the S1' binding pocket, and the phenyl group is directed towards the solvent. G165 is located in the bottom of the S1 pocket. Enantioselectivities of immobilized wild-type and mutants of subtilisin Carlsberg in the transacylation of racemic 1-phenylethanol and vinyl butyrate in tetrahydrofuran. Molecular modeling [Dorau 2018]; 1-phenylethanol + trifluoroethyl butyrate -> ? [Kim 2017]; 1-propanol + N-acetyl phenylalanine ethyl ester -> ? [Kim 2017]; ionic-surfactant-coated Bacillus licheniformis subtilisin (ISCBLS) is a catalyst for the dynamic kinetic resolution of secondary alcohols. The engineered enzyme ISCBCL displays 9300fold enhanced activity relative to its native counterpart in the transesterificaion of N-acetyl phenylalanine ethyl ester with 1-propanol in hexane and 12800fold enhanced activity in the transesterification of trifluoroethyl butyrate with 1-phenylethanol in tetrahydrofuran. 50 secondary alcohols are evaluated as substrates for kinetic resolution in presence of trifluoroethyl butyrate, product determination and analysis, overview. The engineered enzyme displays enantioselectivity for most of the secondary alcohols tested [Kim 2017]
Metals and ions in Bacillus licheniformis: Ca2+ (three binding sites, important for correct folding) [Almog 2008]; Ca2+ in the presence of calcium the half-life at 55°C and 60°C are 3.6fold and 3.48fold higher for the native enzyme compared to that in the absence of added calcium. In the presence of 10 mM calcium the half-life of the enzyme at 60°C increases by 6.06fold, 5.20fold and 2.92fold when coupled with oxidized sucrose polymers OSP400, OSP70 and polyglutaraldehyde, respectively [Srimathi 2006]; Ca2+ [Anikina 2006]; Cl- (treatment with CsCl increases the activity several fold. Two Cl- ions are close to the mouth of the active site cleft, where they may affect catalysis) [Cianci 2010]; Cs+ (treatment with CsCl increases the activity several fold. Two Cs+ ions are close to the mouth of the active site cleft, where they may affect catalysis) [Cianci 2010]; KCl (increases enzymatic activity somewhat, while choline-Cl has a larger effect) [Cianci 2010]; enzymatic activity of subtilisin crystals in acetonitrile is sensitive to the type of counterions present before transfer to the organic solvent. Larger cations increase the enzyme activity [Cianci 2010]; Ca2+ (required for thermostability) [Fuchita 2012]

References:
[Ottesen 1970] Ottesen, M.; Svendsen, I. The subtilisins (1970), Methods Enzymol., 19, 199-215.
[Kraut 1971] Kraut, J. Subtilisin: X-ray structure (1971), The Enzymes, 3rd Ed. (Boyer, P. D. , ed. ), 3, 547-560.
[Markland 1971] Markland, F.S.; Smith, E.L. Subtilisins: primary structure, chemical and physical properties (1971), The Enzymes, 3rd Ed. (Boyer, P. D. , ed. ), 3, 561-608.
[Nedkov 1985] Nedkov, P.; Oberthur, W.; Braunitzer, G. Determination of the complete amino-acid sequence of subtilisin DY and its comparison with the primary structures of the subtilisins BPN, Carlsberg and amylosacchariticus (1985), Biol. Chem. Hoppe-Seyler, 366, 421-430.
[Markland 1972] Markland, F.S.; Brown, D.M.; Smith, E.L. Subtilisin Amylosacchariticus. I. Physicochemical characterization (1972), J. Biol. Chem., 247, 5596-5601.
[Lange 1994] Lange, G.; Betzel, C.; Branner, S.; Wilson, K.S. Crystallographic studies of Savinase, a subtilisin-like proteinase, at pH 10.5 (1994), Eur. J. Biochem., 224, 507-518.
[Matsubara 1994] Matsubara, M.; Kurimoto, E.; Kojima, S.; Miura, K.; Sakai, T. Achievement of renaturation of subtilisin BPN by a novel procedure using organic salts and a digestible mutant of Streptomyces subtilisin inhibitor (1994), FEBS Lett., 342, 193-196.
[Heinz 1991] Heinz, D.W.; Priestle, J.P.; Rahuel, J.; Wilson, K.S.; Grutter, M.G. Refined crystal structures of subtilisin novo in complex with wild-type and two mutant eglins. Comparison with other serine proteinase inhibitor complexes (1991), J. Mol. Biol., 217, 353-371.
[Takeuchi 1991] Takeuchi, Y.; Satow, Y.; Nakamura, K.T.; Mitsui, Y. Refined crystal structure of the complex of subtilisin BPN and Streptomyces subtilisin inhibitor at 1.8 A resolution (1991), J. Mol. Biol., 221, 309-325.
[Stahl 1984] Stahl, M.L.; Ferrari, E. Replacement of the Bacillus subtilis subtilisin structural gene with an In vitro-derived deletion mutation (1984), J. Bacteriol., 158, 411-418.
[Hejgaard 1994] Hejgaard, J.; Dam, J.; Peterson, L.C.; Bjorn, S.E. Primary structure and specificity of the major serine proteinase inhibitor of amaranth (Amaranthus caudatus L.) seeds (1994), Biochim. Biophys. Acta, 1204, 68-74.
[Eder 1993] Eder, J.; Rheinnecker, M.; Fersht, A.R. Folding of subtilisin BPN: characterization of a folding intermediate (1993), Biochemistry, 32, 18-26.
[Betzel 1993] Betzel, C.; Visanji, M.; Eschenburg, S.; Wilson, K.S.; Peters, K.; Fittkau, S.; Singh, T.P.; Genov, N. Crystallization and preliminary X-ray analysis of subtilisin DY, a natural mutant of subtilisin Carlsberg (1993), Arch. Biochem. Biophys., 302, 499-502.
[Neidhart 1988] Neidhart, D.J.; Petsko, G.A. The refined crystal structure of subtilisin Carlsberg at 2.5 A resolution (1988), Protein Eng., 2, 271-276.
[Peters 1989] Peters, K.; Pauli, D.; Hache, H.; Boteva, R.N.; Genov, N.C.; Fittkau, S. Subtilisin DY – kinetic characterization and comparison with related proteinases (1989), Curr. Microbiol., 18, 171-177.
[Ohta 1990] Ohta, Y.; Inouye, M. Pro-subtilisin E: purification and characterization of its autoprocessing to active subtilisin E in vitro (1990), Mol. Microbiol., 4, 295-304.
[Russell 1986] Russell, A.J.; Fersht, A.R. Commercial samples of subtilisin BPN' (1986), Nature, 321, 733.
[Yamagata 1995] Yamagata, Y.; Isshiki, K.; Ichishima, E. Subtilisin Sendai from alkalophilic Bacillus sp.: molecular and enzymatic properties of the enzyme and molecular cloning and characterization of the gene, aprS (1995), Enzyme Microb. Technol., 17, 653-663.
[Chu 1995] Chu, N.M.; Chao, Y.; Bi, R.C. The 2 A crystal structure of subtilisin E with PMSF inhibitor (1995), Protein Eng., 8, 211-215.
[Mitsui 1979] Mitsui, Y.; Satow, Y.; Watanabe, Y.; Hirono, S.; Iitaka, Y. Crystal structures of Streptomyces subtilisin inhibitor and its complex with subtilisin BPN (1979), Nature, 277, 447-452.
[Bode 1986] Bode, W.; Papamokos, E.; Musil, D.; Seemueller, U.; Fritz, H. Refined 1.2 A crystal structure of the complex formed between subtilisin Carlsberg and the inhibitor eglin c. Molecular structure of eglin and its detailed interaction with subtilisin (1986), EMBO J., 5, 813-818.
[Bode 1987] Bode, W.; Papamokos, E.; Musil, D. The high-resolution X-ray crystal structure of the complex formed between subtilisin Carlsberg and eglin c, an elastase inhibitor from the leech Hirudo medicinalis. Structural analysis, subtilisin structure and interface geometry (1987), Eur. J. Biochem., 166, 673-692.
[Genov 1982] Genov, N.; Shopova, M.; Boteva, R.; Jori, G.; Ricchelli, F. Chemical, photochemical and spectroscopic characterization of an alkaline proteinase from Bacillus subtilis variant DY (1982), Biochem. J., 207, 193-200.
[Ricchelli 1982] Ricchelli, F.; Jori, G.; Filippi, B.; Boteva, R.; Shopova, M.; Genov, N. Effects of pH and urea on the conformational properties of subtilisin DY (1982), Biochem. J., 207, 201-205.
[Chandrasekaran 1985] Chandrasekaran, S.; Dhar, S.C. Purification of subtilisin by single-step affinity chromatography (1985), Anal. Biochem., 150, 141-144.
[Svensson 1976] Svensson, B. Preparation and enzymatic properties of subtilisin Novo chemically attached to soluble DEAE-dextran and insoluble DEAE-sephadex (1976), Biochim. Biophys. Acta, 429, 954-963.
[Jacobs 1985] Jacobs, M.; Eliasson, M.; Uhlen, M.; Flock, J.I. Cloning, sequencing and expression of subtilisin Carlsberg from Bacillus licheniformis (1985), Nucleic Acids Res., 13, 8913-8926.
[Wright 1972] Wright, C.S.; Alden, R.A.; Kraut, J. Crystal structure of a subtilisin BPN complex with N-benzoyl-L-arginine (1972), J. Mol. Biol., 66, 283-289.
[Durham 1993] Durham, D.R. The elastolytic properties of subtilisin GX from alkalophilic Bacillus sp. strain 6644 provides a means of differentiation from other subtilisins (1993), Biochem. Biophys. Res. Commun., 194, 1365-1370.
[Schubert Wright 1969] Schubert Wright, C.; Alden, R.A.; Kraut, J. Structure of subtilisin BPN at 2.5 angstrom resolution (1969), Nature, 221, 235-242.
[Davail 1994] Davail, S.; Feller, G.; Narinx, E.; Gerday, C. Cold adaptation of proteins. Purification, characterization, and sequence of the heat-labile subtilisin from the antarctic psychrophile Bacillus TA41 (1994), J. Biol. Chem., 269, 17448-17453.
[Trzmiel 1995] Trzmiel, T.; Fortak, M.; Galas, E. The properties of subtilisin, novo type, immobilized on porous glass (1995), Acta Biotechnol., 15, 123-129.
[Toogood 2000] Toogood, H.S.; Smith, C.A.; Baker, E.N.; Daniel, R.M. Purification and characterization of Ak.1 protease, a thermostable subtilisin with a disulphide bond in the substrate-binding cleft (2000), Biochem. J., 350, 321-328.
[Mitsudo 2003] Mitsudo, K.; Jayakumar, A.; Henderson, Y.; Frederick, M.J.; Kang, Y.; Wang, M.; El-Naggar, A.K.; Clayman, G.L. Inhibition of serine proteinases plasmin, trypsin, subtilisin A, cathepsin G, and elastase by LEKTI: a kinetic analysis (2003), Biochemistry, 42, 3874-3881.
[Bryan 2000] Bryan, P.N. Protein engineering of subtilisin (2000), Biochim. Biophys. Acta, 1543, 203-222.
[Kim 2000] Kim, S.H.; Choi, N.C. Purification and characterization of subtilisin DJ-4 secreted by Bacillus sp. strain DJ-4 screened from Doen-Jang (2000), Biosci. Biotechnol. Biochem., 64, 1722-1725.
[Eschenburg 1998] Eschenburg, S.; Genov, N.; Peters, K.; Fittkau, S.; Stoeva, S.; Wilson, K.S.; Betzel, C. Crystal structure of subtilisin DY, random mutant of subtilisin Carlsberg (1998), Eur. J. Biochem., 257, 309-318.
[Smith 1999] Smith, C.A.; Toogood, H.S.; Baker, H.M.; Daniel, R.M.; Baker, E.N. Calcium-mediated thermostability in the subtilisin superfamily: the crystal structure of Bacillus Ak.1 protease at 1.8 A resolution (1999), J. Mol. Biol., 294, 1027-1040.
[Schmitke 1998] Schmitke, J.L.; Stern, L.J.; Klibanov, A.M. Comparison of x-ray crystal structures of an acyl-enzyme intermediate of subtilisin Carlsberg formed in anhydrous acetonitrile and in water (1998), Proc. Natl. Acad. Sci. USA, 95, 12918-12923.
[Zacharis 1999] Zacharis, E.; Halling, P.J.; Rees, D.G. Volatile buffers can override the "pH memory" of subtilisin catalysis in organic media (1999), Proc. Natl. Acad. Sci. USA, 96, 1201-1205.
[Doswald 1994] Doswald, S.; Estermann, H.; Kupfer, E.; Stadler, H.; Walther, W.; Weisbrod, T.; Wirz, B.; Wostl, W. Large scale preparation of chiral building blocks for the P3 site of renin inhibitors (1994), Bioorg. Med. Chem., 2, 403-410.
[Ricks 1992] Ricks, E.E.; Estrada-Valdes, M.C.; McLean, T.L.; Iacobucci, G.A. Highly enantioselective hydrolysis of (R,S)-phenylalanine isopropyl ester by subtilisin Carlsberg. Continuous synthesis of (S)-phenylalanine in a hollow fibre/liquid membrane reactor (1992), Biotechnol. Prog., 8, 197-203.
[Watanabe 2004] Watanabe, K.; Yoshida, T.; Ueji, S. The role of conformational flexibility of enzymes in the discrimination between amino acid and ester substrates for the subtilisin-catalyzed reaction in organic solvents (2004), Bioorg. Chem., 32, 504-515.
[Liu 2005] Liu, Z.M.; Becker, T.; Neufeld, R.J. Spherical alginate granules formulated for quick-release active subtilisin (2005), Biotechnol. Prog., 21, 568-574.
[Nakashima 2005] Nakashima, K.; Maruyama, T.; Kamiya, N.; Goto, M. Comb-shaped poly(ethylene glycol)-modified subtilisin Carlsberg is soluble and highly active in ionic liquids (2005), Chem. Commun. (Camb.), 2005, 4297-4299.
[Choi 2004] Choi, N.S.; Chang, K.T.; Jae Maeng, P.; Kim, S.H. Cloning, expression, and fibrin (ogen)olytic properties of a subtilisin DJ-4 gene from Bacillus sp. DJ-4 (2004), FEMS Microbiol. Lett., 236, 325-331.
[Hirata 2005] Hirata, J.; Chung, L.P.; Ariese, F.; Irth, H.; Gooijer, C. Coupling of size-exclusion chromatography to a continuous assay for subtilisin using a fluorescence resonance energy transfer peptide substrate: testing of two standard inhibitors (2005), J. Chromatogr. A, 1081, 140-144.
[Choi 2005] Choi, N.; Ju, S.; Lee, T.Y.; Yoon, K.; Chang, K.; Maeng, P.J.; Kim, S. Miniscale identification and characterization of subtilisins from Bacillus sp. strains (2005), J. Microbiol. Biotechnol., 15, 537-543.
[Wuerges 2005] Wuerges, K.; Pfromm, P.H.; Rezac, M.E.; Czermak, P. Activation of subtilisin Carlsberg in hexane by lyophilization in the presence of fumed silica (2005), J. Mol. Catal. B, 34, 18-24.
[Almog 2008] Almog, O.; Kogan, A.; de Leeuw, M.; Gdalevsky, G.Y.; Cohen-Luria, R.; Parola, A.H. Structural insights into cold inactivation of tryptophanase and cold adaptation degrees of subtilisin S41: Minireview (2008), Biopolymers, 89, 354-359.
[Shah 2007] Shah, S.; Gupta, M.N. Obtaining high transesterification activity for subtilisin in ionic liquids (2007), Biochim. Biophys. Acta, 1770, 94-98.
[Castillo 2008] Castillo, B.; Sola, R.J.; Ferrer, A.; Barletta, G.; Griebenow, K. Effect of PEG modification on subtilisin Carlsberg activity, enantioselectivity, and structural dynamics in 1,4-dioxane (2008), Biotechnol. Bioeng., 99, 9-17.
[Castillo 2006] Castillo, B.; Bansal, V.; Ganesan, A.; Halling, P.; Secundo, F.; Ferrer, A.; Griebenow, K.; Barletta, G. On the activity loss of hydrolases in organic solvents: II. a mechanistic study of subtilisin Carlsberg (2006), BMC Biotechnol., 6, 51.
[Srimathi 2006] Srimathi, S.; Jayaraman, G.; Narayanan, P.R. Improved thermodynamic stability of subtilisin Carlsberg by covalent modification (2006), Enzyme Microb. Technol., 39, 301-307.
[Fasoli 2006] Fasoli, E.; Castillo, B.; Santos, A.; Silva, E.; Ferrer, A.; Rosario, E.; Griebenow, K.; Secundo, F.; Barletta, G.L. Activation of subtilisin Carlsberg in organic solvents by methyl-beta -cyclodextrin: Lyoprotection versus substrate and product-complex effect (2006), J. Mol. Catal. B, 42, 20-26.
[Shaw 2007] Shaw, A.K.; Pal, S.K. Activity of Subtilisin Carlsberg in macromolecular crowding (2007), J. Photochem. Photobiol. B, Biol., 86, 199-206.
[Lanigan-Gerdes 2007] Lanigan-Gerdes, S.; Dooley, A.N.; Faull, K.F.; Lazazzera, B.A. Identification of subtilisin, Epr and Vpr as enzymes that produce CSF, an extracellular signalling peptide of Bacillus subtilis (2007), Mol. Microbiol., 65, 1321-1333.
[Nakashima 2006] Nakashima, K.; Maruyama, T.; Kamiya, N.; Goto, M. Homogeneous enzymatic reactions in ionic liquids with poly(ethylene glycol)-modified subtilisin (2006), Org. Biomol. Chem., 4, 3462-3467.
[Xie 2008] Xie, B.B.; Chen, X.L.; Zhang, X.Y.; He, H.L.; Zhang, Y.Z.; Zhou, B.C. Predicting protein interaction interfaces from protein sequences: Case studies of subtilisin and phycocyanin (2008), Proteins, 71, 1461-1474.
[Anikina 2006] Anikina, O.M.; Semashko, T.A.; Oksenoit, E.S.; Lysogorskaya, E.N.; Filippova, I.Y. Native subtilisin Karlsberg and modified subtilisin 72 as effective catalysts of peptide bond formation in organic media (2006), Russ. J. Bioorg. Chem., 32, 116-121.
[Fasoli 2009] Fasoli, E.; Ferrer, A.; Barletta, G. Hydrogen/deuterium exchange study of subtilisin carlsberg during prolonged exposure to organic solvents (2009), Biotechnol. Bioeng., 102, 1025-1032.
[Zhou 2010] Zhou, F.; Xue, Z.; Wang, J. Antihypertensive effects of silk fibroin hydrolysate by alcalase and purification of an ACE inhibitory dipeptide (2010), J. Agric. Food Chem., 58, 6735-6740.
[Lu 2010] Lu, J.; Ren, D.F.; Xue, Y.L.; Sawano, Y.; Miyakawa, T.; Tanokura, M. Isolation of an Antihypertensive Peptide from Alcalase Digest of Spirulina platensis (2010), J. Agric. Food Chem., 58, 7166-7171.
[Cianci 2010] Cianci, M.; Tomaszewski, B.; Helliwell, J.R.; Halling, P.J. Crystallographic analysis of counterion effects on subtilisin enzymatic action in acetonitrile (2010), J. Am. Chem. Soc., 132, 2293-2300.
[Pietrusewicz 2009] Pietrusewicz, E.; Sienczyk, M.; Oleksyszyn, J. Novel diphenyl esters of peptidyl alpha-aminoalkylphosphonates as inhibitors of chymotrypsin and subtilisin (2009), J. Enzyme Inhib. Med. Chem., 24, 1229-1236.
[Bansal 2010] Bansal, V.; Delgado, Y.; Fasoli, E.; Ferrer, A.; Griebenow, K.; Secundo, F.; Barletta, G.L. Effect of prolonged exposure to organic solvents on the active site environment of subtilisin Carlsberg (2010), J. Mol. Catal. B, 64, 38-44.
[Nieto 2009] Nieto, G.; Castillo, M.; Xiong, Y.L.; Alvarez, D.; Payne, F.A.; Garrido, M.D. Antioxidant and emulsifying properties of alcalase-hydrolyzed potato proteins in meat emulsions with different fat concentrations (2009), Meat Sci., 283, 24-30.
[Clinton 2011] Clinton, B.; Warden, A.; Haboury, S.; Easton, C.; Kotsonis, S.; Taylor, M.; Oakeshott, J.; Russell, R.; Scott, C. Bacterial degradation of strobilurin fungicides: A role for a promiscuous methyl esterase activity of the subtilisin proteases? (2011), Biocatal. Biotransform., 29, 119-129.
[Falcioni 2010] Falcioni, F.; Housden, H.R.; Ling, Z.; Shimizu, S.; Walker, A.J.; Bruce, N.C. Soluble, folded and active subtilisin in a protic ionic liquid (2010), Chem. Commun. (Camb. ), 46, 749-751.
[Boeriu 2010] Boeriu, C.; Frissen, A.; Boer, E.; Van Kekem, K.; Van Zoelen, D.; Eggen, I. Optimized enzymatic synthesis of C-terminal peptide amides using subtilisin A from Bacillus licheniformis (2010), J. Mol. Catal. B, 66, 33-42.
[Addae 2011] Addae, J.I.; Stone, T.W. The serine protease subtilisin suppresses epileptiform activity in rat hippocampal slices and neocortex in vivo (2011), Neuroscience, 199, 64-73.
[Rüdiger 1995] Rüdiger, A.; Rüdiger, M.; Weber, K.; Schomburg, D. Characterization of post-translational modifications of brain tubulin by matrix-assisted laser desorption/ionization mass spectrometry: direct one-step analysis of a limited subtilisin digest (1995), Anal. Biochem., 224, 532-537.
[Petrillo 2012] Petrillo, T.; ODonohoe, C.A.; Howe, N.; Malthouse, J.P. Importance of tetrahedral intermediate formation in the catalytic mechanism of the serine proteases chymotrypsin and subtilisin (2012), Biochemistry, 51, 6164-6170.
[Fuchita 2012] Fuchita, N.; Arita, S.; Ikuta, J.; Miura, M.; Shimomura, K.; Motoshima, H.; Watanabe, K. Gly or Ala substitutions for Pro210Thr211Asn212 at the beta8-beta9 turn of subtilisin Carlsberg increase the catalytic rate and decrease thermostability (2012), Biochim. Biophys. Acta, 1824, 620-626.
[Despotovic 2013] Despotovic, D.; Vojcic, L.; Blanusa, M.; Maurer, K.H.; Zacharias, M.; Bocola, M.; Martinez, R.; Schwaneberg, U. Redirecting catalysis from proteolysis to perhydrolysis in subtilisin Carlsberg (2013), J. Biotechnol., 167, 279-286.
[Abdizadeh 2015] Abdizadeh, H.; Guven, G.; Atilgan, A.R.; Atilgan, C. Perturbation response scanning specifies key regions in subtilisin serine protease for both function and stability (2015), J. Enzyme Inhib. Med. Chem., 30, 867-873.
[Falus 2016] Falus, P.; Cerioli, L.; Bajnoczi, G.; Boros, Z.; Weiser, D.; Nagy, J.; Tessaro, D.; Servi, S.; Poppe, L. A continuous-flow cascade reactor system for subtilisin A-catalyzed dynamic kinetic resolution of N-tert-butyloxycarbonylphenylalanine ethyl thioester with benzylamine (2016), Adv. Synth. Catal., 358, 1608-1617 .
[Dorau 2018] Dorau, R.; Goerbe, T.; Svedendahl Humble, M. Improved enantioselectivity of subtilisin Carlsberg towards secondary alcohols by protein engineering (2018), ChemBioChem, 19, 338-346 .
[Kim 2017] Kim, K.; Lee, E.; Kim, C.; Park, J.; Kim, M.J. Ionic-surfactant-coated subtilisin activity, enantioselectivity, and application to dynamic kinetic resolution of secondary alcohols (2017), Org. Biomol. Chem., 15, 8836-8844 .